Regulon: PyrR regulon
Species: Clostridium butyricum 5521
Database: RegPrecise 3
Biological process: Pyrimidine metabolism
Effector: PyrR
Regulator family: RF00515
Regulog: PyrR - Clostridiaceae
Regulator type: RNA regulatory element
Size: 12 genes in 4 operons
Method: comparative genomics reconstruction; positions are relative to the first gene's start codon

Regulated operons:
- pyrP. Element: AGACATATTTTAATT... at -79 (score 27.1). Genes: pyrP (CBY_3673): Uracil permease.
- carA-carB. Element: GATGCACTTTAACTT... at -225 (score 29). Genes: carA (CBY_2289): Carbamoyl-phosphate synthase small chain (EC 6.3.5.5); carB (CBY_2288): Carbamoyl-phosphate synthase large chain (EC 6.3.5.5).
- pyrB-pyrI-pyrC-pyrF-pyrK-pyrD-pyrE. Element: AATAACCTTTAATTT... at -158 (score 37). Genes: pyrB (CBY_2768): Aspartate carbamoyltransferase (EC 2.1.3.2); pyrI (CBY_2767): Aspartate carbamoyltransferase regulatory chain (PyrI); pyrC (CBY_2766): Dihydroorotase (EC 3.5.2.3); pyrF (CBY_2765): Orotidine 5'-phosphate decarboxylase (EC 4.1.1.23); pyrK (CBY_2764): Dihydroorotate dehydrogenase electron transfer subunit (EC 1.3.3.1); pyrD (CBY_2763): Dihydroorotate dehydrogenase, catalytic subunit (EC 1.3.3.1); pyrE (CBY_2762): Orotate phosphoribosyltransferase (EC 2.4.2.10).
- codB-codA. Element: AGTCCTTTAAGTTAT... at -231 (score 29.8). Genes: codB (CBY_1339): Cytosine/purine/uracil/thiamine/allantoin permease family protein; codA (CBY_1340): Cytosine deaminase (EC 3.5.4.1).
